Organism: Saccharomyces cerevisiae S288C
Source: YeastPathways SGD 22.5

Reaction steps:
1. L-homocysteine + L-serine <=> H2O + L-cystathionine (EC 4.2.1.22)
   enzyme: cystathionine β-synthase, encoded by CYS4 (YGR155W); cofactors: pyridoxal 5'-phosphate; Km L-serine 1900 µM, L-homocysteine 1000 µM; evidence: experimental, PMID 9346971, 11051561. Note: The specific activity of the yeast enzyme was found to be 597 and 838 U/mg at 30 and 37°C, respectively [PMID 11051561].
2. L-cystathionine + H2O => ammonium + 2-oxobutanoate + L-cysteine (EC 4.4.1.1)

Genes (2): CYS4, CYS3

Pathway name: cysteine biosynthesis from homocysteine

Identifier: CYSTEINE-SYN2-PWY
Synonyms: cysteine biosynthesis II
Pathway class: L-cysteine Biosynthesis
Linked pathways: L-cysteine -> glutathione biosynthesis; L-homocysteine -> L-homocysteine biosynthesis
References: PMID 15042590, 10509018

Summary:
Cysteine is a proteinogenic amino acid and sulfur source in S. cerevisiae. As a thiol-containing amino acid, cysteine plays an important role in stabilizing protein structure via disulfide bridges and possesses numerous biochemical properties that can facilitate enzyme catalysis. It is also involved in the biosynthesis of glutathione, a tripeptide that acts as a cellular redox buffer.

S. cerevisiae synthesizes cysteine through the reverse transsulfuration pathway, which converts homocysteine to cysteine via the formation of a cystathionine intermediate. This takes place over two steps: In the first, cystathionine -synthase (Cys4p) catalyzes a -displacement reaction where the thiol group of homocysteine displaces the hydroxyl group of serine to produce cystathionine. In the second, cystathionine -lyase (Cys3p) catalyzes an,-elimination reaction where cystathionine is hydrolyzed to produce cysteine, -ketobutyrate, and ammonia.

References: [PMID 9409150][PMID 12480511][PMID 12702279][PMID 14967036][PMID 24291053]
